Transcription factor: ZFHX3 (zinc finger homeobox 3)
Species: Homo sapiens
Database: TRRUST v2
Content: regulatory links found by sentence-based text mining and checked by hand

Activated targets (1):
- CDKN1A (cyclin dependent kinase inhibitor 1A): PMID 14978340, 15750593, 20599712

Repressed targets (3):
- AFP (alpha fetoprotein): PMID 14654895, 15750593
- MUC5AC (mucin 5AC, oligomeric mucus/gel-forming): PMID 17330845
- MYB (MYB proto-oncogene, transcription factor): PMID 15750593
